IMP biosynthesis via de novo pathway in Brevibacillus brevis (strain 47 / JCM 6285 / NBRC 100599)

Class: Purine metabolism

Sub-pathway: 5-amino-1-(5-phospho-D-ribosyl)imidazole from N(2)-formyl-N(1)-(5-phospho-D-ribosyl)glycinamide
Step 1 of 2: Phosphoribosylformylglycinamidine synthase subunit PurQ, gene purQ (BBR47_05990), UniProt C0ZKC5, EC 6.3.5.3, 3.5.1.2
  N(2)-formyl-N(1)-(5-phospho-beta-D-ribosyl)glycinamide + L-glutamine + ATP + H2O = 2-formamido-N(1)-(5-O-phospho-beta-D-ribosyl)acetamidine + L-glutamate + ADP + phosphate + H(+) [RHEA:17129]
  L-glutamine + H2O = L-glutamate + NH4(+) [RHEA:15889]
  Location: Cytoplasm
  Evidence for the pathway: by sequence model
Step 2 of 2: Phosphoribosylformylglycinamidine cyclo-ligase, gene purM (BBR47_06020), UniProt C0ZKC8, EC 6.3.3.1
  2-formamido-N(1)-(5-O-phospho-beta-D-ribosyl)acetamidine + ATP = 5-amino-1-(5-phospho-beta-D-ribosyl)imidazole + ADP + phosphate + H(+) [RHEA:23032]
  Location: Cytoplasm
  Evidence for the pathway: by sequence model

Sub-pathway: 5-amino-1-(5-phospho-D-ribosyl)imidazole-4-carboxamide from 5-amino-1-(5-phospho-D-ribosyl)imidazole-4-carboxylate
Step 1 of 2: Phosphoribosylaminoimidazole-succinocarboxamide synthase, gene purC (BBR47_05970), UniProt C0ZKC3, EC 6.3.2.6
  5-amino-1-(5-phospho-D-ribosyl)imidazole-4-carboxylate + L-aspartate + ATP = (2S)-2-[5-amino-1-(5-phospho-beta-D-ribosyl)imidazole-4-carboxamido]succinate + ADP + phosphate + 2 H(+) [RHEA:22628]
  Evidence for the pathway: by sequence model
